Candidate Homo sapiens genes, from OCR of the figure and alias matching: MTOR, IGF1, CRP, TNF

Caption: Amplifying effects of β-hydroxy-β-methylbutyrate (HMB) combined with exercise in aging. This figure summarizes how exercise and HMB interact to influence muscle and systemic aging pathways. Exercise is the primary anabolic stimulus, activating IGF-1/PI3K/Akt/mTOR, AMPK/PGC-1α, and MAPK signaling to enhance protein synthesis, mitochondrial biogenesis, and suppress atrophy pathways. HMB mainly amplifies and stabilizes these exercise-induced responses by increasing mTOR sensitivity, reducing proteolysis and apoptosis, and attenuating inflammatory signaling, with context-dependent effects on mitochondrial function. Convergent signaling improves muscle quality, strength, and resistance to age-related or disuse-induced decline. Evidence from animal models and older adults consistently supports benefits for physical function, while effects on muscle mass are variable and minimal in the absence of exercise
Paper: Enhancing effects of diphenyl diselenide and β-hydroxy β-methylbutyrate combined with exercise on neuroprotection, memory, mitochondrial function, muscle function, and inflammation regulation in older adults and age-related diseases. Ranran Huang, et al. Front Nutr. 2026 Jun 18;13(NA). PMC13322924, F2
Pathway figure: Amplifying effects of Beta-hydroxy-Beta-methylbutyrate (HMB) combined with exercise in aging
